Pathway: fatty acid biosynthesis
Organism: Stenotrophomonas maltophilia (strain R551-3)

Class: Lipid metabolism

Member: 3-hydroxydecanoyl-[acyl-carrier-protein] dehydratase, gene fabA (Smal_0454), UniProt B4SIF4, EC 4.2.1.59, 5.3.3.14
  a (3R)-hydroxyacyl-[ACP] = a (2E)-enoyl-[ACP] + H2O [RHEA:13097]
  (3R)-hydroxydecanoyl-[ACP] = (2E)-decenoyl-[ACP] + H2O [RHEA:41860]
  (2E)-decenoyl-[ACP] = (3Z)-decenoyl-[ACP] [RHEA:23568]
  Location: Cytoplasm
  Function: Necessary for the introduction of cis unsaturation into fatty acids. Catalyzes the dehydration of (3R)-3-hydroxydecanoyl-ACP to E-(2)-decenoyl-ACP and then its isomerization to Z-(3)-decenoyl-ACP. Can catalyze the dehydratase reaction for beta-hydroxyacyl-ACPs with saturated chain lengths up to 16:0, being most active on intermediate chain length.
  Evidence for the pathway: by sequence model
